GRIA1 (glutamate receptor, ionotropic, AMPA 1)
Signalling relations curated in SPIKE. Organism: Homo sapiens.

- Interacts with: CXCR2 (IP) [PMID 12888558]; EPB41L2 (IP) [PMID 16713569]; PRKACA [PMID 8663994]